Ortholog: forkhead box protein O6
KEGG ortholog K17847
Symbol: FOXO6

Pathways:
FoxO signaling pathway (map04068)
Shigellosis (map05131)

Functional classification:
KEGG Orthology (KO) > Brite Hierarchies > Protein families: genetic information processing > Transcription factors
Transcription factors > Eukaryotic type > Helix-turn-helix > Fork head/winged helix other regulators

Genes in model organisms:
Homo sapiens (human): FOXO6
Mus musculus (house mouse): Foxo6
Rattus norvegicus (rat): Foxo6
Danio rerio (zebrafish): foxo6a

References:
Jacobs FM et al. FoxO6, a novel member of the FoxO class of transcription factors with distinct shuttling dynamics. J Biol Chem 278:35959-67 (2003) doi:10.1074/jbc.M302804200
Wang M et al. FoxO gene family evolution in vertebrates. BMC Evol Biol 9:222 (2009) doi:10.1186/1471-2148-9-222
